2-amino-4-[5-(2-amino-2-carboxylatoethyl)-2-hydroxyphenyl]pentanedioate (cpd23263) in ModelSEED biochemistry

formula C14H17N2O7, charge -1, mass 326.0; SMILES [NH3+]C(Cc1ccc(O)c(C(CC([NH3+])C(=O)[O-])C(=O)[O-])c1)C(=O)[O-]; InChIKey UEPMVCTWIQPSTP-UHFFFAOYSA-M

MetaCyc CPD-12135

Formed in:
- 4 H2O + PqqA-Proteins-with-linked-Glu-Tyr <=> 2-amino-4-[5-(2-amino-2-carboxylatoethyl)-2-hydroxyphenyl]pentanedioate + PqqA-Cleaved-C-terminus + PqqA-Cleaved-N-terminus + TRIPEPTIDES (rxn21462)
- 2-amino-4-[3-(2-amino-2-carboxylatoethyl)-6-oxocyclohexa-1,4-dien-1-yl]pentanedioate => 2-amino-4-[5-(2-amino-2-carboxylatoethyl)-2-hydroxyphenyl]pentanedioate (rxn21463)